BioModels MODEL1112100000: Jönsson2005_WUSCHELexpression_ShootApicalMeristem (part 2 of 29)

Publication: PMID 15961462

This is a Systems Biology Markup Language (SBML) file, generated by MathSBML 2.5.13 (4 May 2006) 13-May-2006 20:05:11.205513. SBML is a form of XML, and most XML files will not display properly in an internet browser. To view the contents of an XML file use the "Page Source" or equivalent button on you browser.

- Brusselator Variable B in Cell 77 [Cell 77]: symbol B_77; initial 0
- Brusselator Variable B in Cell 78 [Cell 78]: symbol B_78; initial 0
- Brusselator Variable B in Cell 79 [Cell 79]: symbol B_79; initial 0
- Brusselator Variable B in Cell 80 [Cell 80]: symbol B_80; initial 0
- Brusselator Variable B in Cell 81 [Cell 81]: symbol B_81; initial 0
- Brusselator Variable B in Cell 82 [Cell 82]: symbol B_82; initial 0
- Brusselator Variable B in Cell 83 [Cell 83]: symbol B_83; initial 0
- Brusselator Variable B in Cell 84 [Cell 84]: symbol B_84; initial 0
- Brusselator Variable B in Cell 85 [Cell 85]: symbol B_85; initial 0
- Brusselator Variable B in Cell 86 [Cell 86]: symbol B_86; initial 0
- Brusselator Variable B in Cell 87 [Cell 87]: symbol B_87; initial 0
- Brusselator Variable B in Cell 88 [Cell 88]: symbol B_88; initial 0
- Brusselator Variable B in Cell 89 [Cell 89]: symbol B_89; initial 0
- Brusselator Variable B in Cell 90 [Cell 90]: symbol B_90; initial 0
- Brusselator Variable B in Cell 91 [Cell 91]: symbol B_91; initial 0
- Brusselator Variable B in Cell 92 [Cell 92]: symbol B_92; initial 0
- Brusselator Variable B in Cell 93 [Cell 93]: symbol B_93; initial 0
- Brusselator Variable B in Cell 94 [Cell 94]: symbol B_94; initial 0
- Brusselator Variable B in Cell 95 [Cell 95]: symbol B_95; initial 0
- Brusselator Variable B in Cell 96 [Cell 96]: symbol B_96; initial 0
- Brusselator Variable B in Cell 97 [Cell 97]: symbol B_97; initial 0
- Brusselator Variable B in Cell 98 [Cell 98]: symbol B_98; initial 0
- Brusselator Variable B in Cell 99 [Cell 99]: symbol B_99; initial 0
- Brusselator Variable B in Cell 100 [Cell 100]: symbol B_100; initial 0
- Brusselator Variable B in Cell 101 [Cell 101]: symbol B_101; initial 0
- Brusselator Variable B in Cell 102 [Cell 102]: symbol B_102; initial 0
- Brusselator Variable B in Cell 103 [Cell 103]: symbol B_103; initial 0
- Brusselator Variable B in Cell 104 [Cell 104]: symbol B_104; initial 0
- Brusselator Variable B in Cell 105 [Cell 105]: symbol B_105; initial 0
- Brusselator Variable B in Cell 106 [Cell 106]: symbol B_106; initial 0
- Brusselator Variable B in Cell 107 [Cell 107]: symbol B_107; initial 0
- Brusselator Variable B in Cell 108 [Cell 108]: symbol B_108; initial 0
- Brusselator Variable B in Cell 109 [Cell 109]: symbol B_109; initial 0
- Brusselator Variable B in Cell 110 [Cell 110]: symbol B_110; initial 0
- Brusselator Variable B in Cell 111 [Cell 111]: symbol B_111; initial 0
- Brusselator Variable B in Cell 112 [Cell 112]: symbol B_112; initial 0
- Brusselator Variable B in Cell 113 [Cell 113]: symbol B_113; initial 0
- Brusselator Variable B in Cell 114 [Cell 114]: symbol B_114; initial 0
- Brusselator Variable B in Cell 115 [Cell 115]: symbol B_115; initial 0
- Brusselator Variable B in Cell 116 [Cell 116]: symbol B_116; initial 0
- Brusselator Variable B in Cell 117 [Cell 117]: symbol B_117; initial 0
- Brusselator Variable B in Cell 118 [Cell 118]: symbol B_118; initial 0
- Brusselator Variable B in Cell 119 [Cell 119]: symbol B_119; initial 0
- Brusselator Variable B in Cell 120 [Cell 120]: symbol B_120; initial 0
- Brusselator Variable B in Cell 121 [Cell 121]: symbol B_121; initial 0
- Brusselator Variable B in Cell 122 [Cell 122]: symbol B_122; initial 0
- Brusselator Variable B in Cell 123 [Cell 123]: symbol B_123; initial 0
- Brusselator Variable B in Cell 124 [Cell 124]: symbol B_124; initial 0
- Brusselator Variable B in Cell 125 [Cell 125]: symbol B_125; initial 0
- Brusselator Variable B in Cell 126 [Cell 126]: symbol B_126; initial 0
- Brusselator Variable B in Cell 127 [Cell 127]: symbol B_127; initial 0
- Brusselator Variable B in Cell 128 [Cell 128]: symbol B_128; initial 0
- Brusselator Variable B in Cell 129 [Cell 129]: symbol B_129; initial 0
- Brusselator Variable B in Cell 130 [Cell 130]: symbol B_130; initial 0
- Brusselator Variable B in Cell 131 [Cell 131]: symbol B_131; initial 0
- Brusselator Variable B in Cell 132 [Cell 132]: symbol B_132; initial 0
- Brusselator Variable B in Cell 133 [Cell 133]: symbol B_133; initial 0
- Brusselator Variable B in Cell 134 [Cell 134]: symbol B_134; initial 0
- Brusselator Variable B in Cell 135 [Cell 135]: symbol B_135; initial 0
- Brusselator Variable B in Cell 136 [Cell 136]: symbol B_136; initial 0
- Brusselator Variable B in Cell 137 [Cell 137]: symbol B_137; initial 0
- Brusselator Variable B in Cell 138 [Cell 138]: symbol B_138; initial 0
- Brusselator Variable B in Cell 139 [Cell 139]: symbol B_139; initial 0
- Brusselator Variable B in Cell 140 [Cell 140]: symbol B_140; initial 0
- Brusselator Variable B in Cell 141 [Cell 141]: symbol B_141; initial 0
- Brusselator Variable B in Cell 142 [Cell 142]: symbol B_142; initial 0
- Brusselator Variable B in Cell 143 [Cell 143]: symbol B_143; initial 0
- Brusselator Variable B in Cell 144 [Cell 144]: symbol B_144; initial 0
- Brusselator Variable B in Cell 145 [Cell 145]: symbol B_145; initial 0
- Brusselator Variable B in Cell 146 [Cell 146]: symbol B_146; initial 0
- Brusselator Variable B in Cell 147 [Cell 147]: symbol B_147; initial 0
- Brusselator Variable B in Cell 148 [Cell 148]: symbol B_148; initial 0
- Brusselator Variable B in Cell 149 [Cell 149]: symbol B_149; initial 0
- Brusselator Variable B in Cell 150 [Cell 150]: symbol B_150; initial 0
- Brusselator Variable B in Cell 151 [Cell 151]: symbol B_151; initial 0
- Brusselator Variable B in Cell 152 [Cell 152]: symbol B_152; initial 0
- Brusselator Variable B in Cell 153 [Cell 153]: symbol B_153; initial 0
- Brusselator Variable B in Cell 154 [Cell 154]: symbol B_154; initial 0
- Brusselator Variable B in Cell 155 [Cell 155]: symbol B_155; initial 0
- Brusselator Variable B in Cell 156 [Cell 156]: symbol B_156; initial 0
- Brusselator Variable B in Cell 157 [Cell 157]: symbol B_157; initial 0
- Brusselator Variable B in Cell 158 [Cell 158]: symbol B_158; initial 0
- Brusselator Variable B in Cell 159 [Cell 159]: symbol B_159; initial 0
- Brusselator Variable B in Cell 160 [Cell 160]: symbol B_160; initial 0
- Brusselator Variable B in Cell 161 [Cell 161]: symbol B_161; initial 0
- Brusselator Variable B in Cell 162 [Cell 162]: symbol B_162; initial 0
- Brusselator Variable B in Cell 163 [Cell 163]: symbol B_163; initial 0
- Brusselator Variable B in Cell 164 [Cell 164]: symbol B_164; initial 0
- Brusselator Variable B in Cell 165 [Cell 165]: symbol B_165; initial 0
- Brusselator Variable B in Cell 166 [Cell 166]: symbol B_166; initial 0
- Brusselator Variable B in Cell 167 [Cell 167]: symbol B_167; initial 0
- Brusselator Variable B in Cell 168 [Cell 168]: symbol B_168; initial 0
- Brusselator Variable B in Cell 169 [Cell 169]: symbol B_169; initial 0
- Brusselator Variable B in Cell 170 [Cell 170]: symbol B_170; initial 0
- Brusselator Variable B in Cell 171 [Cell 171]: symbol B_171; initial 0
- Brusselator Variable B in Cell 172 [Cell 172]: symbol B_172; initial 0
- Brusselator Variable B in Cell 173 [Cell 173]: symbol B_173; initial 0
- Brusselator Variable B in Cell 174 [Cell 174]: symbol B_174; initial 0
- Brusselator Variable B in Cell 175 [Cell 175]: symbol B_175; initial 0
- Brusselator Variable B in Cell 176 [Cell 176]: symbol B_176; initial 0
- Brusselator Variable B in Cell 177 [Cell 177]: symbol B_177; initial 0
- Brusselator Variable B in Cell 178 [Cell 178]: symbol B_178; initial 0
- Brusselator Variable B in Cell 179 [Cell 179]: symbol B_179; initial 0
- Brusselator Variable B in Cell 180 [Cell 180]: symbol B_180; initial 0
- Brusselator Variable B in Cell 181 [Cell 181]: symbol B_181; initial 0
- Brusselator Variable B in Cell 182 [Cell 182]: symbol B_182; initial 0
- Brusselator Variable B in Cell 183 [Cell 183]: symbol B_183; initial 0
- Brusselator Variable B in Cell 184 [Cell 184]: symbol B_184; initial 0
- Brusselator Variable B in Cell 185 [Cell 185]: symbol B_185; initial 0
- Brusselator Variable B in Cell 186 [Cell 186]: symbol B_186; initial 0
- Brusselator Variable B in Cell 187 [Cell 187]: symbol B_187; initial 0
- Brusselator Variable B in Cell 188 [Cell 188]: symbol B_188; initial 0
- Brusselator Variable B in Cell 189 [Cell 189]: symbol B_189; initial 0
- Brusselator Variable B in Cell 190 [Cell 190]: symbol B_190; initial 0
- Brusselator Variable B in Cell 191 [Cell 191]: symbol B_191; initial 0
- Brusselator Variable B in Cell 192 [Cell 192]: symbol B_192; initial 0
- Brusselator Variable B in Cell 193 [Cell 193]: symbol B_193; initial 0
- Brusselator Variable B in Cell 194 [Cell 194]: symbol B_194; initial 0
- Brusselator Variable B in Cell 195 [Cell 195]: symbol B_195; initial 0
- Brusselator Variable B in Cell 196 [Cell 196]: symbol B_196; initial 0
- Brusselator Variable B in Cell 197 [Cell 197]: symbol B_197; initial 0
- Brusselator Variable B in Cell 198 [Cell 198]: symbol B_198; initial 0
- Brusselator Variable B in Cell 199 [Cell 199]: symbol B_199; initial 0
- Brusselator Variable B in Cell 200 [Cell 200]: symbol B_200; initial 0
- Brusselator Variable B in Cell 201 [Cell 201]: symbol B_201; initial 0
- Brusselator Variable B in Cell 202 [Cell 202]: symbol B_202; initial 0
- Brusselator Variable B in Cell 203 [Cell 203]: symbol B_203; initial 0
- Brusselator Variable B in Cell 204 [Cell 204]: symbol B_204; initial 0
- Brusselator Variable B in Cell 205 [Cell 205]: symbol B_205; initial 0
- Brusselator Variable B in Cell 206 [Cell 206]: symbol B_206; initial 0
- Brusselator Variable B in Cell 207 [Cell 207]: symbol B_207; initial 0
- Brusselator Variable B in Cell 208 [Cell 208]: symbol B_208; initial 0
- Brusselator Variable B in Cell 209 [Cell 209]: symbol B_209; initial 0
- Brusselator Variable B in Cell 210 [Cell 210]: symbol B_210; initial 0
- Brusselator Variable B in Cell 211 [Cell 211]: symbol B_211; initial 0
- Brusselator Variable B in Cell 212 [Cell 212]: symbol B_212; initial 0
- Brusselator Variable B in Cell 213 [Cell 213]: symbol B_213; initial 0
- Brusselator Variable B in Cell 214 [Cell 214]: symbol B_214; initial 0
- Brusselator Variable B in Cell 215 [Cell 215]: symbol B_215; initial 0
- Brusselator Variable B in Cell 216 [Cell 216]: symbol B_216; initial 0
- Brusselator Variable B in Cell 217 [Cell 217]: symbol B_217; initial 0
- Brusselator Variable B in Cell 218 [Cell 218]: symbol B_218; initial 0
- Brusselator Variable B in Cell 219 [Cell 219]: symbol B_219; initial 0
- Brusselator Variable B in Cell 220 [Cell 220]: symbol B_220; initial 0
- Brusselator Variable B in Cell 221 [Cell 221]: symbol B_221; initial 0
- Brusselator Variable B in Cell 222 [Cell 222]: symbol B_222; initial 0
- Brusselator Variable B in Cell 223 [Cell 223]: symbol B_223; initial 0
- Brusselator Variable B in Cell 224 [Cell 224]: symbol B_224; initial 0
- Brusselator Variable B in Cell 225 [Cell 225]: symbol B_225; initial 0
- Brusselator Variable B in Cell 226 [Cell 226]: symbol B_226; initial 0
- Brusselator Variable B in Cell 227 [Cell 227]: symbol B_227; initial 0
- Brusselator Variable B in Cell 228 [Cell 228]: symbol B_228; initial 0
- Brusselator Variable B in Cell 229 [Cell 229]: symbol B_229; initial 0
- Brusselator Variable B in Cell 230 [Cell 230]: symbol B_230; initial 0
- Brusselator Variable B in Cell 231 [Cell 231]: symbol B_231; initial 0
- Brusselator Variable B in Cell 232 [Cell 232]: symbol B_232; initial 0
- Brusselator Variable B in Cell 233 [Cell 233]: symbol B_233; initial 0
- Brusselator Variable B in Cell 234 [Cell 234]: symbol B_234; initial 0
- Brusselator Variable B in Cell 235 [Cell 235]: symbol B_235; initial 0
- Brusselator Variable B in Cell 236 [Cell 236]: symbol B_236; initial 0
- Brusselator Variable B in Cell 237 [Cell 237]: symbol B_237; initial 0
- Brusselator Variable B in Cell 238 [Cell 238]: symbol B_238; initial 0
- Brusselator Variable B in Cell 239 [Cell 239]: symbol B_239; initial 0
- Brusselator Variable B in Cell 240 [Cell 240]: symbol B_240; initial 0
- Brusselator Variable B in Cell 241 [Cell 241]: symbol B_241; initial 0
- Brusselator Variable B in Cell 242 [Cell 242]: symbol B_242; initial 0
- Brusselator Variable B in Cell 243 [Cell 243]: symbol B_243; initial 0
- Brusselator Variable B in Cell 244 [Cell 244]: symbol B_244; initial 0
- Brusselator Variable B in Cell 245 [Cell 245]: symbol B_245; initial 0
- Brusselator Variable B in Cell 246 [Cell 246]: symbol B_246; initial 0
- Brusselator Variable B in Cell 247 [Cell 247]: symbol B_247; initial 0
- Brusselator Variable B in Cell 248 [Cell 248]: symbol B_248; initial 0
- Brusselator Variable B in Cell 249 [Cell 249]: symbol B_249; initial 0
- Brusselator Variable B in Cell 250 [Cell 250]: symbol B_250; initial 0
- Brusselator Variable B in Cell 251 [Cell 251]: symbol B_251; initial 0
- Brusselator Variable B in Cell 252 [Cell 252]: symbol B_252; initial 0
- Brusselator Variable B in Cell 253 [Cell 253]: symbol B_253; initial 0
- Wuschel in Cell 1 [Cell 1]: symbol Wus_1; initial 0
- Wuschel in Cell 2 [Cell 2]: symbol Wus_2; initial 0
- Wuschel in Cell 3 [Cell 3]: symbol Wus_3; initial 0
- Wuschel in Cell 4 [Cell 4]: symbol Wus_4; initial 0
- Wuschel in Cell 5 [Cell 5]: symbol Wus_5; initial 0
- Wuschel in Cell 6 [Cell 6]: symbol Wus_6; initial 0
- Wuschel in Cell 7 [Cell 7]: symbol Wus_7; initial 0
- Wuschel in Cell 8 [Cell 8]: symbol Wus_8; initial 0
- Wuschel in Cell 9 [Cell 9]: symbol Wus_9; initial 0
- Wuschel in Cell 10 [Cell 10]: symbol Wus_10; initial 0
- Wuschel in Cell 11 [Cell 11]: symbol Wus_11; initial 0
- Wuschel in Cell 12 [Cell 12]: symbol Wus_12; initial 0
- Wuschel in Cell 13 [Cell 13]: symbol Wus_13; initial 0
- Wuschel in Cell 14 [Cell 14]: symbol Wus_14; initial 0
- Wuschel in Cell 15 [Cell 15]: symbol Wus_15; initial 0
- Wuschel in Cell 16 [Cell 16]: symbol Wus_16; initial 0
- Wuschel in Cell 17 [Cell 17]: symbol Wus_17; initial 0
- Wuschel in Cell 18 [Cell 18]: symbol Wus_18; initial 0
- Wuschel in Cell 19 [Cell 19]: symbol Wus_19; initial 0
- Wuschel in Cell 20 [Cell 20]: symbol Wus_20; initial 0
- Wuschel in Cell 21 [Cell 21]: symbol Wus_21; initial 0
- Wuschel in Cell 22 [Cell 22]: symbol Wus_22; initial 0
- Wuschel in Cell 23 [Cell 23]: symbol Wus_23; initial 0
- Wuschel in Cell 24 [Cell 24]: symbol Wus_24; initial 0
- Wuschel in Cell 25 [Cell 25]: symbol Wus_25; initial 0
- Wuschel in Cell 26 [Cell 26]: symbol Wus_26; initial 0
- Wuschel in Cell 27 [Cell 27]: symbol Wus_27; initial 0
- Wuschel in Cell 28 [Cell 28]: symbol Wus_28; initial 0
- Wuschel in Cell 29 [Cell 29]: symbol Wus_29; initial 0
- Wuschel in Cell 30 [Cell 30]: symbol Wus_30; initial 0
- Wuschel in Cell 31 [Cell 31]: symbol Wus_31; initial 0
- Wuschel in Cell 32 [Cell 32]: symbol Wus_32; initial 0
- Wuschel in Cell 33 [Cell 33]: symbol Wus_33; initial 0
- Wuschel in Cell 34 [Cell 34]: symbol Wus_34; initial 0
- Wuschel in Cell 35 [Cell 35]: symbol Wus_35; initial 0
- Wuschel in Cell 36 [Cell 36]: symbol Wus_36; initial 0
- Wuschel in Cell 37 [Cell 37]: symbol Wus_37; initial 0
- Wuschel in Cell 38 [Cell 38]: symbol Wus_38; initial 0
- Wuschel in Cell 39 [Cell 39]: symbol Wus_39; initial 0
- Wuschel in Cell 40 [Cell 40]: symbol Wus_40; initial 0
- Wuschel in Cell 41 [Cell 41]: symbol Wus_41; initial 0
- Wuschel in Cell 42 [Cell 42]: symbol Wus_42; initial 0
- Wuschel in Cell 43 [Cell 43]: symbol Wus_43; initial 0
- Wuschel in Cell 44 [Cell 44]: symbol Wus_44; initial 0
- Wuschel in Cell 45 [Cell 45]: symbol Wus_45; initial 0
- Wuschel in Cell 46 [Cell 46]: symbol Wus_46; initial 0
- Wuschel in Cell 47 [Cell 47]: symbol Wus_47; initial 0
- Wuschel in Cell 48 [Cell 48]: symbol Wus_48; initial 0
- Wuschel in Cell 49 [Cell 49]: symbol Wus_49; initial 0
- Wuschel in Cell 50 [Cell 50]: symbol Wus_50; initial 0
- Wuschel in Cell 51 [Cell 51]: symbol Wus_51; initial 0
- Wuschel in Cell 52 [Cell 52]: symbol Wus_52; initial 0
- Wuschel in Cell 53 [Cell 53]: symbol Wus_53; initial 0
- Wuschel in Cell 54 [Cell 54]: symbol Wus_54; initial 0
- Wuschel in Cell 55 [Cell 55]: symbol Wus_55; initial 0
- Wuschel in Cell 56 [Cell 56]: symbol Wus_56; initial 0
- Wuschel in Cell 57 [Cell 57]: symbol Wus_57; initial 0
- Wuschel in Cell 58 [Cell 58]: symbol Wus_58; initial 0
- Wuschel in Cell 59 [Cell 59]: symbol Wus_59; initial 0
- Wuschel in Cell 60 [Cell 60]: symbol Wus_60; initial 0
- Wuschel in Cell 61 [Cell 61]: symbol Wus_61; initial 0
- Wuschel in Cell 62 [Cell 62]: symbol Wus_62; initial 0
- Wuschel in Cell 63 [Cell 63]: symbol Wus_63; initial 0
- Wuschel in Cell 64 [Cell 64]: symbol Wus_64; initial 0
- Wuschel in Cell 65 [Cell 65]: symbol Wus_65; initial 0
- Wuschel in Cell 66 [Cell 66]: symbol Wus_66; initial 0
- Wuschel in Cell 67 [Cell 67]: symbol Wus_67; initial 0
- Wuschel in Cell 68 [Cell 68]: symbol Wus_68; initial 0
- Wuschel in Cell 69 [Cell 69]: symbol Wus_69; initial 0
- Wuschel in Cell 70 [Cell 70]: symbol Wus_70; initial 0
- Wuschel in Cell 71 [Cell 71]: symbol Wus_71; initial 0
- Wuschel in Cell 72 [Cell 72]: symbol Wus_72; initial 0
- Wuschel in Cell 73 [Cell 73]: symbol Wus_73; initial 0
- Wuschel in Cell 74 [Cell 74]: symbol Wus_74; initial 0
- Wuschel in Cell 75 [Cell 75]: symbol Wus_75; initial 0
- Wuschel in Cell 76 [Cell 76]: symbol Wus_76; initial 0
- Wuschel in Cell 77 [Cell 77]: symbol Wus_77; initial 0
- Wuschel in Cell 78 [Cell 78]: symbol Wus_78; initial 0
- Wuschel in Cell 79 [Cell 79]: symbol Wus_79; initial 0
- Wuschel in Cell 80 [Cell 80]: symbol Wus_80; initial 0
- Wuschel in Cell 81 [Cell 81]: symbol Wus_81; initial 0
- Wuschel in Cell 82 [Cell 82]: symbol Wus_82; initial 0
- Wuschel in Cell 83 [Cell 83]: symbol Wus_83; initial 0
- Wuschel in Cell 84 [Cell 84]: symbol Wus_84; initial 0
- Wuschel in Cell 85 [Cell 85]: symbol Wus_85; initial 0
- Wuschel in Cell 86 [Cell 86]: symbol Wus_86; initial 0
- Wuschel in Cell 87 [Cell 87]: symbol Wus_87; initial 0
- Wuschel in Cell 88 [Cell 88]: symbol Wus_88; initial 0
- Wuschel in Cell 89 [Cell 89]: symbol Wus_89; initial 0
- Wuschel in Cell 90 [Cell 90]: symbol Wus_90; initial 0
- Wuschel in Cell 91 [Cell 91]: symbol Wus_91; initial 0
- Wuschel in Cell 92 [Cell 92]: symbol Wus_92; initial 0
- Wuschel in Cell 93 [Cell 93]: symbol Wus_93; initial 0
- Wuschel in Cell 94 [Cell 94]: symbol Wus_94; initial 0
- Wuschel in Cell 95 [Cell 95]: symbol Wus_95; initial 0
- Wuschel in Cell 96 [Cell 96]: symbol Wus_96; initial 0
- Wuschel in Cell 97 [Cell 97]: symbol Wus_97; initial 0
- Wuschel in Cell 98 [Cell 98]: symbol Wus_98; initial 0
- Wuschel in Cell 99 [Cell 99]: symbol Wus_99; initial 0
- Wuschel in Cell 100 [Cell 100]: symbol Wus_100; initial 0
- Wuschel in Cell 101 [Cell 101]: symbol Wus_101; initial 0
- Wuschel in Cell 102 [Cell 102]: symbol Wus_102; initial 0
- Wuschel in Cell 103 [Cell 103]: symbol Wus_103; initial 0
- Wuschel in Cell 104 [Cell 104]: symbol Wus_104; initial 0
- Wuschel in Cell 105 [Cell 105]: symbol Wus_105; initial 0
- Wuschel in Cell 106 [Cell 106]: symbol Wus_106; initial 0
- Wuschel in Cell 107 [Cell 107]: symbol Wus_107; initial 0
- Wuschel in Cell 108 [Cell 108]: symbol Wus_108; initial 0
- Wuschel in Cell 109 [Cell 109]: symbol Wus_109; initial 0
- Wuschel in Cell 110 [Cell 110]: symbol Wus_110; initial 0
- Wuschel in Cell 111 [Cell 111]: symbol Wus_111; initial 0
- Wuschel in Cell 112 [Cell 112]: symbol Wus_112; initial 0
- Wuschel in Cell 113 [Cell 113]: symbol Wus_113; initial 0
- Wuschel in Cell 114 [Cell 114]: symbol Wus_114; initial 0
- Wuschel in Cell 115 [Cell 115]: symbol Wus_115; initial 0
- Wuschel in Cell 116 [Cell 116]: symbol Wus_116; initial 0
- Wuschel in Cell 117 [Cell 117]: symbol Wus_117; initial 0
- Wuschel in Cell 118 [Cell 118]: symbol Wus_118; initial 0
- Wuschel in Cell 119 [Cell 119]: symbol Wus_119; initial 0
- Wuschel in Cell 120 [Cell 120]: symbol Wus_120; initial 0
- Wuschel in Cell 121 [Cell 121]: symbol Wus_121; initial 0
- Wuschel in Cell 122 [Cell 122]: symbol Wus_122; initial 0
- Wuschel in Cell 123 [Cell 123]: symbol Wus_123; initial 0
- Wuschel in Cell 124 [Cell 124]: symbol Wus_124; initial 0
- Wuschel in Cell 125 [Cell 125]: symbol Wus_125; initial 0
- Wuschel in Cell 126 [Cell 126]: symbol Wus_126; initial 0
- Wuschel in Cell 127 [Cell 127]: symbol Wus_127; initial 0
- Wuschel in Cell 128 [Cell 128]: symbol Wus_128; initial 0
- Wuschel in Cell 129 [Cell 129]: symbol Wus_129; initial 0
- Wuschel in Cell 130 [Cell 130]: symbol Wus_130; initial 0
- Wuschel in Cell 131 [Cell 131]: symbol Wus_131; initial 0
- Wuschel in Cell 132 [Cell 132]: symbol Wus_132; initial 0
- Wuschel in Cell 133 [Cell 133]: symbol Wus_133; initial 0
- Wuschel in Cell 134 [Cell 134]: symbol Wus_134; initial 0
- Wuschel in Cell 135 [Cell 135]: symbol Wus_135; initial 0
- Wuschel in Cell 136 [Cell 136]: symbol Wus_136; initial 0
- Wuschel in Cell 137 [Cell 137]: symbol Wus_137; initial 0
- Wuschel in Cell 138 [Cell 138]: symbol Wus_138; initial 0
- Wuschel in Cell 139 [Cell 139]: symbol Wus_139; initial 0
- Wuschel in Cell 140 [Cell 140]: symbol Wus_140; initial 0
- Wuschel in Cell 141 [Cell 141]: symbol Wus_141; initial 0
- Wuschel in Cell 142 [Cell 142]: symbol Wus_142; initial 0
- Wuschel in Cell 143 [Cell 143]: symbol Wus_143; initial 0
- Wuschel in Cell 144 [Cell 144]: symbol Wus_144; initial 0
- Wuschel in Cell 145 [Cell 145]: symbol Wus_145; initial 0
- Wuschel in Cell 146 [Cell 146]: symbol Wus_146; initial 0
- Wuschel in Cell 147 [Cell 147]: symbol Wus_147; initial 0
- Wuschel in Cell 148 [Cell 148]: symbol Wus_148; initial 0
- Wuschel in Cell 149 [Cell 149]: symbol Wus_149; initial 0
- Wuschel in Cell 150 [Cell 150]: symbol Wus_150; initial 0
- Wuschel in Cell 151 [Cell 151]: symbol Wus_151; initial 0
- Wuschel in Cell 152 [Cell 152]: symbol Wus_152; initial 0
- Wuschel in Cell 153 [Cell 153]: symbol Wus_153; initial 0
- Wuschel in Cell 154 [Cell 154]: symbol Wus_154; initial 0
- Wuschel in Cell 155 [Cell 155]: symbol Wus_155; initial 0
- Wuschel in Cell 156 [Cell 156]: symbol Wus_156; initial 0
- Wuschel in Cell 157 [Cell 157]: symbol Wus_157; initial 0
- Wuschel in Cell 158 [Cell 158]: symbol Wus_158; initial 0
- Wuschel in Cell 159 [Cell 159]: symbol Wus_159; initial 0
- Wuschel in Cell 160 [Cell 160]: symbol Wus_160; initial 0
- Wuschel in Cell 161 [Cell 161]: symbol Wus_161; initial 0
- Wuschel in Cell 162 [Cell 162]: symbol Wus_162; initial 0
- Wuschel in Cell 163 [Cell 163]: symbol Wus_163; initial 0
- Wuschel in Cell 164 [Cell 164]: symbol Wus_164; initial 0
- Wuschel in Cell 165 [Cell 165]: symbol Wus_165; initial 0
- Wuschel in Cell 166 [Cell 166]: symbol Wus_166; initial 0
- Wuschel in Cell 167 [Cell 167]: symbol Wus_167; initial 0
- Wuschel in Cell 168 [Cell 168]: symbol Wus_168; initial 0
- Wuschel in Cell 169 [Cell 169]: symbol Wus_169; initial 0
- Wuschel in Cell 170 [Cell 170]: symbol Wus_170; initial 0
- Wuschel in Cell 171 [Cell 171]: symbol Wus_171; initial 0
- Wuschel in Cell 172 [Cell 172]: symbol Wus_172; initial 0
- Wuschel in Cell 173 [Cell 173]: symbol Wus_173; initial 0
- Wuschel in Cell 174 [Cell 174]: symbol Wus_174; initial 0
- Wuschel in Cell 175 [Cell 175]: symbol Wus_175; initial 0
- Wuschel in Cell 176 [Cell 176]: symbol Wus_176; initial 0
- Wuschel in Cell 177 [Cell 177]: symbol Wus_177; initial 0
- Wuschel in Cell 178 [Cell 178]: symbol Wus_178; initial 0
- Wuschel in Cell 179 [Cell 179]: symbol Wus_179; initial 0
- Wuschel in Cell 180 [Cell 180]: symbol Wus_180; initial 0
- Wuschel in Cell 181 [Cell 181]: symbol Wus_181; initial 0
- Wuschel in Cell 182 [Cell 182]: symbol Wus_182; initial 0
- Wuschel in Cell 183 [Cell 183]: symbol Wus_183; initial 0
- Wuschel in Cell 184 [Cell 184]: symbol Wus_184; initial 0
- Wuschel in Cell 185 [Cell 185]: symbol Wus_185; initial 0
- Wuschel in Cell 186 [Cell 186]: symbol Wus_186; initial 0
- Wuschel in Cell 187 [Cell 187]: symbol Wus_187; initial 0
- Wuschel in Cell 188 [Cell 188]: symbol Wus_188; initial 0
- Wuschel in Cell 189 [Cell 189]: symbol Wus_189; initial 0
- Wuschel in Cell 190 [Cell 190]: symbol Wus_190; initial 0
- Wuschel in Cell 191 [Cell 191]: symbol Wus_191; initial 0
- Wuschel in Cell 192 [Cell 192]: symbol Wus_192; initial 0
- Wuschel in Cell 193 [Cell 193]: symbol Wus_193; initial 0
- Wuschel in Cell 194 [Cell 194]: symbol Wus_194; initial 0
- Wuschel in Cell 195 [Cell 195]: symbol Wus_195; initial 0
- Wuschel in Cell 196 [Cell 196]: symbol Wus_196; initial 0
- Wuschel in Cell 197 [Cell 197]: symbol Wus_197; initial 0
- Wuschel in Cell 198 [Cell 198]: symbol Wus_198; initial 0
- Wuschel in Cell 199 [Cell 199]: symbol Wus_199; initial 0
- Wuschel in Cell 200 [Cell 200]: symbol Wus_200; initial 0
- Wuschel in Cell 201 [Cell 201]: symbol Wus_201; initial 0
- Wuschel in Cell 202 [Cell 202]: symbol Wus_202; initial 0
- Wuschel in Cell 203 [Cell 203]: symbol Wus_203; initial 0
- Wuschel in Cell 204 [Cell 204]: symbol Wus_204; initial 0
- Wuschel in Cell 205 [Cell 205]: symbol Wus_205; initial 0
- Wuschel in Cell 206 [Cell 206]: symbol Wus_206; initial 0
- Wuschel in Cell 207 [Cell 207]: symbol Wus_207; initial 0
- Wuschel in Cell 208 [Cell 208]: symbol Wus_208; initial 0
- Wuschel in Cell 209 [Cell 209]: symbol Wus_209; initial 0
- Wuschel in Cell 210 [Cell 210]: symbol Wus_210; initial 0
- Wuschel in Cell 211 [Cell 211]: symbol Wus_211; initial 0
- Wuschel in Cell 212 [Cell 212]: symbol Wus_212; initial 0
- Wuschel in Cell 213 [Cell 213]: symbol Wus_213; initial 0
- Wuschel in Cell 214 [Cell 214]: symbol Wus_214; initial 0
- Wuschel in Cell 215 [Cell 215]: symbol Wus_215; initial 0
- Wuschel in Cell 216 [Cell 216]: symbol Wus_216; initial 0
- Wuschel in Cell 217 [Cell 217]: symbol Wus_217; initial 0
- Wuschel in Cell 218 [Cell 218]: symbol Wus_218; initial 0
- Wuschel in Cell 219 [Cell 219]: symbol Wus_219; initial 0
- Wuschel in Cell 220 [Cell 220]: symbol Wus_220; initial 0
- Wuschel in Cell 221 [Cell 221]: symbol Wus_221; initial 0
- Wuschel in Cell 222 [Cell 222]: symbol Wus_222; initial 0
- Wuschel in Cell 223 [Cell 223]: symbol Wus_223; initial 0
- Wuschel in Cell 224 [Cell 224]: symbol Wus_224; initial 0
- Wuschel in Cell 225 [Cell 225]: symbol Wus_225; initial 0
- Wuschel in Cell 226 [Cell 226]: symbol Wus_226; initial 0
- Wuschel in Cell 227 [Cell 227]: symbol Wus_227; initial 0
- Wuschel in Cell 228 [Cell 228]: symbol Wus_228; initial 0
- Wuschel in Cell 229 [Cell 229]: symbol Wus_229; initial 0
- Wuschel in Cell 230 [Cell 230]: symbol Wus_230; initial 0
- Wuschel in Cell 231 [Cell 231]: symbol Wus_231; initial 0
- Wuschel in Cell 232 [Cell 232]: symbol Wus_232; initial 0
- Wuschel in Cell 233 [Cell 233]: symbol Wus_233; initial 0
- Wuschel in Cell 234 [Cell 234]: symbol Wus_234; initial 0
- Wuschel in Cell 235 [Cell 235]: symbol Wus_235; initial 0
- Wuschel in Cell 236 [Cell 236]: symbol Wus_236; initial 0
- Wuschel in Cell 237 [Cell 237]: symbol Wus_237; initial 0
- Wuschel in Cell 238 [Cell 238]: symbol Wus_238; initial 0
- Wuschel in Cell 239 [Cell 239]: symbol Wus_239; initial 0
- Wuschel in Cell 240 [Cell 240]: symbol Wus_240; initial 0
- Wuschel in Cell 241 [Cell 241]: symbol Wus_241; initial 0
- Wuschel in Cell 242 [Cell 242]: symbol Wus_242; initial 0
- Wuschel in Cell 243 [Cell 243]: symbol Wus_243; initial 0
- Wuschel in Cell 244 [Cell 244]: symbol Wus_244; initial 0
- Wuschel in Cell 245 [Cell 245]: symbol Wus_245; initial 0
- Wuschel in Cell 246 [Cell 246]: symbol Wus_246; initial 0
- Wuschel in Cell 247 [Cell 247]: symbol Wus_247; initial 0
- Wuschel in Cell 248 [Cell 248]: symbol Wus_248; initial 0
- Wuschel in Cell 249 [Cell 249]: symbol Wus_249; initial 0
- Wuschel in Cell 250 [Cell 250]: symbol Wus_250; initial 0
- Wuschel in Cell 251 [Cell 251]: symbol Wus_251; initial 0
- Wuschel in Cell 252 [Cell 252]: symbol Wus_252; initial 0
- Wuschel in Cell 253 [Cell 253]: symbol Wus_253; initial 0
- Diffusible Wuschel Inhibitor in Cell 1 [Cell 1]: symbol Y_1; initial 0
- Diffusible Wuschel Inhibitor in Cell 2 [Cell 2]: symbol Y_2; initial 0
- Diffusible Wuschel Inhibitor in Cell 3 [Cell 3]: symbol Y_3; initial 0
- Diffusible Wuschel Inhibitor in Cell 4 [Cell 4]: symbol Y_4; initial 0
- Diffusible Wuschel Inhibitor in Cell 5 [Cell 5]: symbol Y_5; initial 0
- Diffusible Wuschel Inhibitor in Cell 6 [Cell 6]: symbol Y_6; initial 0
- Diffusible Wuschel Inhibitor in Cell 7 [Cell 7]: symbol Y_7; initial 0
- Diffusible Wuschel Inhibitor in Cell 8 [Cell 8]: symbol Y_8; initial 0
- Diffusible Wuschel Inhibitor in Cell 9 [Cell 9]: symbol Y_9; initial 0
- Diffusible Wuschel Inhibitor in Cell 10 [Cell 10]: symbol Y_10; initial 0
- Diffusible Wuschel Inhibitor in Cell 11 [Cell 11]: symbol Y_11; initial 0
- Diffusible Wuschel Inhibitor in Cell 12 [Cell 12]: symbol Y_12; initial 0
- Diffusible Wuschel Inhibitor in Cell 13 [Cell 13]: symbol Y_13; initial 0
- Diffusible Wuschel Inhibitor in Cell 14 [Cell 14]: symbol Y_14; initial 0
- Diffusible Wuschel Inhibitor in Cell 15 [Cell 15]: symbol Y_15; initial 0
- Diffusible Wuschel Inhibitor in Cell 16 [Cell 16]: symbol Y_16; initial 0
- Diffusible Wuschel Inhibitor in Cell 17 [Cell 17]: symbol Y_17; initial 0
- Diffusible Wuschel Inhibitor in Cell 18 [Cell 18]: symbol Y_18; initial 0
- Diffusible Wuschel Inhibitor in Cell 19 [Cell 19]: symbol Y_19; initial 0
- Diffusible Wuschel Inhibitor in Cell 20 [Cell 20]: symbol Y_20; initial 0
- Diffusible Wuschel Inhibitor in Cell 21 [Cell 21]: symbol Y_21; initial 0
- Diffusible Wuschel Inhibitor in Cell 22 [Cell 22]: symbol Y_22; initial 0
- Diffusible Wuschel Inhibitor in Cell 23 [Cell 23]: symbol Y_23; initial 0
- Diffusible Wuschel Inhibitor in Cell 24 [Cell 24]: symbol Y_24; initial 0
- Diffusible Wuschel Inhibitor in Cell 25 [Cell 25]: symbol Y_25; initial 0
- Diffusible Wuschel Inhibitor in Cell 26 [Cell 26]: symbol Y_26; initial 0